Reaction: H+ + NADPH + Stizolobinate <-> NADP+ + 5-(L-alanin-3-yl)-2-hydroxy-cis,cis-muconate 6-semialdehyde (SABIO-RK)